Organism: Pseudomonas aeruginosa PAO1
Location: Cytoplasmic

Protein: conserved hypothetical protein (PA0168); also called yigZ